Targets of MIG1
Saccharomyces cerevisiae S288C, Saccharomyces Genome Database

Regulator gene: YGL035C, transcription factor MIG1

Repressed targets (6):
- GAL1 (YBR020W), galactokinase: Northern assay, cellular response to glucose stimulus
- ENA1 (YDR040C), Na(+)/Li(+)-exporting P-type ATPase ENA1
- ARC1 (YGL105W), Arc1p: cellular respiration
- GAL2 (YLR081W), galactose permease GAL2: Northern assay, cellular response to glucose stimulus
- NYV1 (YLR093C), Nyv1p: reverse transcription polymerase chain reaction; chromatin immunoprecipitation-PCR; electrophoretic mobility shift assay
- GAL4 (YPL248C), galactose-responsive transcription factor GAL4: Northern assay, cellular response to glucose stimulus; electrophoretic mobility shift assay
